Relations of Homo sapiens ORM1 in Comparative Toxicogenomics Database, through Pathway Commons
Pathway Commons computed the links between genes from records about chemicals. Many just mean that two genes share a chemical or a treatment in the cited papers.

ORM1 has its expression controlled by INS [PMID 28628672]; NOG [PMID 27188386].
ORM1 has its state changed by ABCB1 [PMID 23896426, 25728017]; ABCG2 [PMID 23896426, 37660740]; ADCYAP1 [PMID 8946472, 16901474, 19926922]; ADCYAP1R1 [PMID 8946472, 16901474, 19926922]; ADIPOQ [PMID 8946472, 16901474, 19081562]; AKR1C4 [PMID 8946472, 16901474, 21570127]; ALAD [PMID 16341691, 19515364, 20510440, 23896426, 30025905, 30081045]; ALDH2 [PMID 23896426, 28212632]; BACH1 [PMID 23896426, 36096218]; BMP2 [PMID 8946472, 16901474, 20639315, 23313114]; CGA [PMID 8946472, 16901474, 20926582]; CGB3 [PMID 8946472, 16085667, 16901474, 18191855, 18832102, 19368227 and 13 more]; CGB5 [PMID 8946472, 16085667, 16901474, 18191855, 18832102, 19368227 and 13 more]; CGB8 [PMID 8946472, 16085667, 16901474, 18191855, 18832102, 19368227 and 13 more]; CRH [PMID 8946472, 16901474, 17170093]; CX3CL1 [PMID 8946472, 16901474, 18292196]; CYP11A1 [PMID 8946472, 11502818, 15819722, 16901474]; CYP2C9 [PMID 8946472, 25986145]; ESR1 [PMID 23896426, 31689473]; F2 [PMID 8946472, 16901474, 22207716]; F2R [PMID 8946472, 16901474, 22207716]; F2RL3 [PMID 8946472, 16901474, 22207716]; FGF9 [PMID 8946472, 16901474, 22798350, 22872763]; FSHB [PMID 8946472, 16901474, 17099214, 17656051, 18325989, 18511507 and 14 more]; GCLC [PMID 23896426].
ORM1 has its state changed by GCLM [PMID 23896426, 25728017]; GNRH1 [PMID 8946472, 16901474, 19261682]; GSTA1 [PMID 8946472, 16901474, 23650189]; GSTA3 [PMID 8946472, 16901474, 18426392, 23650189]; GSTT1 [PMID 23896426, 25728017]; HECTD4 [PMID 23896426, 28212632]; HSD3B1 [PMID 8946472, 16054388, 16901474]; IGF1 [PMID 8946472, 16901474, 17656051, 19081562, 21239528, 21315524 and 4 more]; LEP [PMID 8946472, 16901474, 19849856]; LEPR [PMID 8946472, 16901474, 19849856]; LHB [PMID 8946472, 16740971, 16901474, 17154301, 19617652, 19926922 and 8 more]; MT1A [PMID 22995156, 23896426]; MT2A [PMID 20303360, 21328412, 22005883, 23896426]; MYL2 [PMID 23896426, 28212632]; NAMPT [PMID 8946472, 16901474, 23315983]; NOG [PMID 8946472, 16901474, 20639315]; NR5A1 [PMID 8946472, 16901474, 20045459]; PAEP [PMID 8946472, 15852231, 16901474]; PAPPA [PMID 8946472, 16901474, 20130263]; POMC [PMID 8946472, 16901474, 19489000, 21332028]; PRL [PMID 8946472, 12650681, 16901474]; RAD50 [PMID 8946472, 16901474, 21520325]; SLC11A2 [PMID 12388109, 22562489, 23896426, 25483413, 28904291]; SLC39A14 [PMID 23896426, 28904291]; SLC39A8 [PMID 22345571, 23896426, 26102734, 34822840].
ORM1 has its state changed by SLC47A1 [PMID 23896426, 27871888]; SLC47A2 [PMID 23896426, 27871888]; SLC4A7 [PMID 17687451, 23896426]; SMAD2 [PMID 8946472, 16901474]; SMAD3 [PMID 8946472, 16901474]; STIM1 [PMID 23896426, 24953315]; TGFB1 [PMID 8946472, 16901474, 18511507]; TNF [PMID 8946472, 16891052, 16901474, 19092986, 22345571, 23896426]; TRPC1 [PMID 23896426, 24953315]; TRPM7 [PMID 23896426, 32080757]; TRPV5 [PMID 23896426, 23968883]; TRPV6 [PMID 21146870, 23896426, 23968883]; VDR [PMID 19515364, 20692022, 23433214, 23896426]; VIP [PMID 8946472, 16901474, 19926922]; VKORC1 [PMID 8946472, 25986145].
ORM1 is affected by 17beta-estradiol [PMID 17404688]; 17beta-hydroxy-17-methylestra-4,9,11-trien-3-one [PMID 16751804]; 17beta-hydroxy-5alpha-androstan-3-one [PMID 29581250]; 2,2',5,5'-tetrachlorobiphenyl [PMID 21703328]; 3,3',4,4',5-pentachlorobiphenyl [PMID 21703328]; 3-isobutyl-1-methyl-7H-xanthine [PMID 28628672]; 4,4'-sulfonyldiphenol [PMID 28628672]; 8-anilinonaphthalene-1-sulfonic acid; CGP 52608 [PMID 28238834]; DAUDA; Lactic Acid [PMID 30851411]; O-methyleugenol [PMID 32234424]; PCB138 [PMID 21703328]; all-trans-retinoic acid [PMID 33167477]; benzo[a]pyrene [PMID 22228805, 32234424]; beta-naphthoflavone [PMID 32151702]; bisphenol A [PMID 28628672, 30903817]; cadmium atom; calcitriol [PMID 21592394]; chlorpromazine [PMID 8946472]; cisplatin [PMID 27594783]; copper(II) sulfate [PMID 19549813]; cyclosporin A [PMID 20106945, 21632981, 25562108]; dexamethasone [PMID 28628672]; dipyridamole [PMID 8946472].
ORM1 is affected by dorsomorphin [PMID 27188386]; ethylparaben [PMID 37690743]; gold molecular entity [PMID 34973136]; indometacin [PMID 28628672]; lead(0); leflunomide [PMID 28988120]; lidocaine [PMID 8946472]; lipopolysaccharide [PMID 11779202, 18192897, 25613284, 27339419]; panobinostat [PMID 26272509, 27188386]; perfluorooctanoic acid [PMID 26879310]; phenylmercury acetate [PMID 26272509, 27188386]; progesterone [PMID 8946472, 17404688]; quercetin [PMID 21632981]; rosuvastatin calcium [PMID 18192897]; silicon dioxide [PMID 25895662]; sodium arsenite [PMID 29301061]; testosterone [PMID 21592394]; trichostatin A [PMID 24935251]; valproic acid [PMID 24935251, 28001369, 29154799]; warfarin.
ORM1 is in a complex with RORA.